Chloroform
Mus musculus, Comparative Toxicogenomics Database, MeSH D002725

Chloroform results in increased expression of mRNA:
- Mir125b-1, Mir1298, Mir141, Mir182, Mir186, Mir204, Mir211, Mir214, Mir218-2, Mir219a-1, Mir29b-1, Mir3078, Mir3097, Mir331, Mir3475, Mir376c, Mir378c, Mir410, Mir429, Mir451a, Mir463, Mir491, Mir541, Mir669e, Mir6935, Mir6936, Mir6979, Mir7035, Mir7063, Mir7082 (PMID 32105654)
- Btg2, Zfand5 (PMID 9397189)
- Gsr, Hmox1 (PMID 15914208)
- Chil3 (PMID 21977998)
- Fos (PMID 8625290)
- Myc (PMID 11532874)

Chloroform results in decreased expression of mRNA:
- Mir100, Mir132, Mir144, Mir1843a, Mir196a-1, Mir1981, Mir224, Mir29c, Mir302a, Mir3068, Mir3074-1, Mir3082, Mir3091, Mir3102, Mir33, Mir350, Mir367, Mir409, Mir471, Mir496a, Mir539, Mir582, Mir671, Mir6944, Mir6960, Mir7021, Mir7025, MIR743A, Mir8106, Mir98 (PMID 32105654)
- Cyp4f15 (PMID 9397189)

Chloroform results in increased expression of protein:
- Il13, Il5 (PMID 16879906)
- Pcna (PMID 11099637)

Chloroform results in decreased expression of protein:
- Ifng, Il4 (PMID 16879906)

Chloroform results in increased activity of protein:
- Gpt (PMID 3795300)

Chloroform results in decreased methylation of promoter:
- Myc (PMID 11099637)

Interactions in context:
- Anethole Trithione promotes the reaction [Chloroform results in increased activity of GPT protein] (PMID 3795300)
- diisopropyl 1,3-dithiol-2-ylidenemalonate inhibits the reaction [Chloroform results in increased activity of GPT protein] (PMID 3795300)
- Chloroform promotes the reaction [[Lipopolysaccharides co-treated with IL4 protein] results in increased expression of NOS2 mRNA] (PMID 21977998)
- Chloroform inhibits the reaction [Dichloroacetic Acid results in decreased expression of MYC mRNA] (PMID 11532874)
- Chloroform inhibits the reaction [Dichloroacetic Acid results in decreased methylation of MYC gene] (PMID 11532874)
- Chloroform inhibits the reaction [Dichloroacetic Acid results in increased expression of MYC mRNA] (PMID 11532874)
- Chloroform promotes the reaction [Dichloroacetic Acid results in decreased methylation of MYC promoter] (PMID 16014735)
- POR protein affects the susceptibility to Chloroform (PMID 23732084)
- POR results in decreased susceptibility to Chloroform (PMID 18031782)
